probable bacteriophage protein (PA0617)

Organism: Pseudomonas aeruginosa PAO1
Location: Unknown
General function: amine metabolic process
Specific function: copper ion binding, quinone binding